Organism: Homo sapiens
Category: Drug Action

Compounds and other labels in the diagram:
Pyrazinamide

Pathway: Pyrazinamide Drug Metabolism Action Pathway (PW144465)